GNT1 (SGD:S000005847)
Organism: Saccharomyces cerevisiae S288C
Type: Gene Ontology causal activity model

Annotated activities:
- GNT1 has acetylglucosaminyltransferase activity [direct assay: PMID 12651885]
- GNT1 acts in protein N-linked glycosylation [mutant phenotype: PMID 12651885]
Other statements:
- GNT1 (located in Golgi medial cisterna) [direct assay: PMID 12651885]